Phosphatidylethanolamine biosynthesis in Anaplasma phagocytophilum (strain HZ)

Class: Phospholipid metabolism

Sub-pathway: phosphatidylethanolamine from CDP-diacylglycerol
Step 2 of 2: Phosphatidylserine decarboxylase proenzyme, gene psd (APH_0544), UniProt Q2GKG5, EC 4.1.1.65
  a 1,2-diacyl-sn-glycero-3-phospho-L-serine + H(+) = a 1,2-diacyl-sn-glycero-3-phosphoethanolamine + CO2 [RHEA:20828]
  Cofactors: pyruvate
  Location: Cell membrane; Peripheral membrane protein
  Function: Catalyzes the formation of phosphatidylethanolamine (PtdEtn) from phosphatidylserine (PtdSer).
  Evidence for the pathway: by sequence model
